# SMARCB1
Organism: Homo sapiens
Identifier: Q12824
Protein name: SWI/SNF-related matrix-associated actin-dependent regulator of chromatin subfamily B member 1

Regulation collected from pathway and interaction resources:
- AKT1 (RAC-alpha serine/threonine-protein kinase) activates SMARCB1 [InnateDB, SPIKE; PMID 16568092]
- ATM (Serine-protein kinase ATM) acts on SMARCB1 [SPIKE; PMID 17525332]
- CHFR (E3 ubiquitin-protein ligase CHFR) inhibits SMARCB1 [SIGNOR; PMID 22285184]
- SRC (Proto-oncogene tyrosine-protein kinase Src) acts on SMARCB1 [HPRD, PhosphoPoint; PMID 12145209]
- Signalling regulators without a cited paper, each activates SMARCB1: IRAK1 [Wang]
- PARP1 (Poly [ADP-ribose] polymerase 1) regulates transcription of SMARCB1 [TRRUST; PMID 17616514]
- TP73 (Tumor protein p73) regulates transcription of SMARCB1 [HTRIdb; PMID 21245298]
- hsa-miR-192-5p targets the mRNA of SMARCB1 [miRTarBase; PMID 19074876]
- Small molecules without a cited paper, each acts on SMARCB1: 5311, 5330286, 66558664, 6918837 [CancerDrugsDB]
- Binding partners, no direction known: ACTL6A [HINT, SPIKE; PMID 30108113, 31759698, 32001526, 33961781, 34591612, 35271311, 36496390, 17145710]; ARID2 [HINT, IntAct, SPIKE; PMID 15985610, 30108113, 31759698, 33961781, 34591612, 35477757, 36496390, 17145710]; FAM9B [HINT, HuRI; PMID 27229929]; GFAP [HINT, IntAct; PMID 27229929, 32814053]; MECP2 [HINT, HPRD; PMID 15696166, 1569166]; RELB [CancerCellMap, HPRD, NetPath, SPIKE, Wang; PMID 14743216, 17145710]; SMARCB1 [BioGRID, HINT, HPRD; PMID 23861745, 30178299, 27229929, 30108113, 30222246, 7739891]; SMARCC1 [HINT, InnateDB; PMID 10078207, 16568092, 24421395, 24434208, 28438634, 30108113, 31759698, 32244797, 33961781, 34591612, 35271311]; SMARCC2 [HINT, HuRI, IntAct, SPIKE; PMID 10078207, 30108113, 31759698, 32001526, 33024572, 33961781, 34133714, 34591612, 35271311, 35477757, 36496390, 32296183, 16713569]; SMARCD1 [HINT, HuRI; PMID 30108113, 31759698, 33961781, 34591612, 35271311]; TLE5 [HINT, HuRI; PMID 27229929]; TP53 [HPRD, SPIKE; PMID 11950834, 16713569]; UBQLN4 [HPRD, SPIKE; PMID 16169070, 16713569]; VIM [HINT, IntAct; PMID 27229929, 32814053]; XPC [SPIKE; PMID 19805520]

Intercellular roles and location: intracellular
NetPath pathways: Tumor necrosis factor (TNF) alpha